MIBiG BGC0000586: microcin E492

Organism: Klebsiella pneumoniae RYC492 (NCBI taxon 1250520)
Biosynthetic class: ribosomal, RiPP (RiPP type Microcin)
Locus: AF063590.3
Annotation: completeness unknown, quality questionable.

Compounds
microcin E492: bioactivity: surfactant

Genes, in cluster order
mceA (AAD04332.2; 99 aa, - strand): microcin E492 precursor
mceB (AAD04333.1; 95 aa, - strand): microcin E492 immunity protein
mceC (AAL08396.1; 370 aa, + strand): MceC. predicted role: biosynthetic, additional; domains MGT
mceD (AAL08397.1; 414 aa, - strand): MceD. predicted role: biosynthetic, additional
ACF93943.1 (55 aa, - strand): MceS2
ACF93944.1 (68 aa, - strand): MceS3
ACF93945.1 (85 aa, - strand): MceM
ACF93946.1 (89 aa, - strand): MceL
mceE (AAL08398.1; 114 aa, - strand): MceE
ACF93947.1 (35 aa, + strand): MceX
mceJ (AAL08403.1; 524 aa, + strand): MceJ
mceI (AAL08402.1; 163 aa, + strand): MceI
mceH (AAL08401.1; 413 aa, + strand): MceH. predicted role: transport
mceG (AAL08400.1; 698 aa, + strand): MceG. predicted role: transport; domains Peptidase_C39
ACF93948.1 (136 aa, + strand): MceK
mceF (AAL08399.2; 230 aa, - strand): MceF. predicted role: biosynthetic, additional; domains Abi

References: PMID 9864332, PMID 11679081